Actinorhodin biosynthetic gene cluster (DoBISCUIT) (part 1 of 2)

Organism: Streptomyces coelicolor A3(2); strain A3(2) (=NBRC 15146)

Genes, in cluster order
- actVI-ORFB (Actino_00010, X62373 1213-29, -): hypothetical protein. 5.4 hypothetical protein
- actVI-ORFA (Actino_00020, X62373 2009-1569, -): hypothetical protein. 5.4 hypothetical protein
  PMID 7929165: DNA sequence and functions of the actVI region of the actinorhodin biosynthetic gene cluster of Streptomyces coelicolor A3(2). (J Biol Chem. , 1994) PMID 17227452: Possible involvement of ActVI-ORFA in transcriptional regulation of actVI tailoring-step genes for actinorhodin biosynthesis. (FEMS Microbiol Lett. , 2007) Curator's comment: [PMID: 7929165](1994) actinorhodin biosynthetic gene clusterのactVI regionに関する報告。 ORFA: Unknown -- ref.[PMID: 10805574](2000) ORFA破壊株はactinorhodinと共に(S)-DNPAを産生することから、multicomponentであるtype II PKS complexを安定化するような役割を示唆。 同じ年、同じ人たちの他の論文で、この安定化がピラン環形成で補助をすると提唱。 -- [PMID: 17227452](2007) pyran環を持たないStreptomyces aromatic polyketides gene clusterでも多くのActVI-ORFA homologuesが存在することから、他の機能を想定。 actVI-ORFA mutantはactinorhodin産生減少、中間体(S)-DNPAとshunt産物(S)-NHABを蓄積。相補で回復。 また、同じmutantでactVI-ORF1発現量が減少。相補で回復。 よってActVI-ORFAは、post-PKS tailoring enzymeであるactVI-ORF1の発現を通してactinorhodin産生に影響を与えるregulatory roleを持つ可能性あり。 --- これらの論文を出してきた東大グループの公募研究サマリーで、 ・タンパク機能を直接的に証明する実験データは得られていない。 ・機能既知タンパクとの配列相同性が認められない。 ・転写制御因子には容易に見出されるDNA結合領域配列も見出されない。 ・相同遺伝子med-ORF10でactVI-ORFA欠損相補は部分的にしか確認できない。 を理由に挙げ、多段階生合成系全体の制御に関わると考えられる機能未知タンパクActVI-ORFAの機能解析は達成されなかった、と述べられている。
- actVI-ORF1 (Actino_00030, X62373 2083-3006, +): C-3 ketoreductase. S-stereochemistry; 3.3 modification reduction
  PMID 7929165: DNA sequence and functions of the actVI region of the actinorhodin biosynthetic gene cluster of Streptomyces coelicolor A3(2). (J Biol Chem. , 1994) PMID 10091691: Proof that the ACTVI genetic region of Streptomyces coelicolor A3(2) is involved in stereospecific pyran ring formation in the biosynthesis of actinorhodin. (Bioorg Med Chem Lett. , 1999) PMID 10805574: Chemical characterisation of disruptants of the Streptomyces coelicolor A3(2) actVI genes involved in actinorhodin biosynthesis. (J Antibiot (Tokyo). , 2000) PMID 15498668: Remarkably different structures and reaction mechanisms of ketoreductases for the opposite stereochemical control in the biosynthesis of BIQ antibiotics. (Bioorg Med Chem. , 2004) PMID 17579485: Actinorhodin biosynthesis: structural requirements for post-PKS tailoring intermediates revealed by functional analysis of ActVI-ORF1 reductase. (Biochemistry. , 2007) Curator's comment: [PMID: 7929165](1994) actinorhodin biosynthetic gene clusterのactVI regionに関する報告。 ORF1: 3-Hydroxyacyl-CoA dehydrogenase これまでにactVI mutantとして分離されているB22, B159株は、actVI-ORF1のC末側に変異があることを相補実験で確認。 -- [PMID: 10091691](1999) abstract act clusterが削除されたS.coelicolor CH999にact minimal PKS, KR, ARO, CYCとactVI-ORF1を持つpIJ5660を導入したCH999/pIJ5660株で、actinorhodin生合成におけるchiral中間体(S)-DNPAを産生。 -- [PMID: 10805574](2000) actVI-ORF1破壊株は、3,8-dihydroxy-1-methylanthraquinone-2-carboxylic acid (DMAC)とaloesaponarin II をshunt産物として産生。 actinorhodinの産生は見られない。 -- [PMID: 15498668](2004) abstract
- actVI-ORF2 (Actino_00040, X62373 3003-3992, +): putative oxidoreductase. 3.3 modification reduction
  PMID 7929165: DNA sequence and functions of the actVI region of the actinorhodin biosynthetic gene cluster of Streptomyces coelicolor A3(2). (J Biol Chem. , 1994) PMID 10805574: Chemical characterisation of disruptants of the Streptomyces coelicolor A3(2) actVI genes involved in actinorhodin biosynthesis. (J Antibiot (Tokyo). , 2000) Curator's comment: [PMID: 7929165](1994) actinorhodin biosynthetic gene clusterのactVI regionに関する報告。 ORF2: Alcohol dehydrogenase ORF2の挿入不活化でactinorhodin合成欠損。 ORF2とORF4の産物は似ている。 enoyl reductasesに似ていて、高保存cofactor-binding domainもある。 -- [PMID: 10805574](2000) ORF2破壊株は、actinorhodin産生なし、中間体(S)-DNPAを蓄積。 actVI-ORF4破壊株はactinorhodin産生ができる(量は減ってwildの18%)。 (S)-DNPAに含まれる部分構造(C-14, 15の二重結合含む)は、enoyl reductaseの基質motifに似ている。 以上から、actVI-ORF2が必須なC-15での還元を担うreductaseであると提唱している。 この反応はその後に続く異性化とcoupled stepsであるとも言っている。 このようにして15S 立体構造ができると言っているが、異性化を担うORFは不明。 ActVI-ORF4は異性化を補助すると提唱している。 Related Reference ACC Q8KSX4 NITE Griseo_00180 PmId PMID 19175308: Cleavage of four carbon-carbon bonds during biosynthesis of the griseorhodin a spiroketal pharmacophore. (J Am Chem Soc. , 2009) Curator's comment: Blast 4th, id43%, 2e-59 Streptomyces sp. JP95_grhO7 Putative NADPH:quinone oxidoreductase GrhO7 grhO7: NADPH:quinone oxidoreductase grhO7 or grhO3 deletion mutantはdideoxygriseorhodin Cを蓄積。 dideoxygriseorhodin Cは、epoxide部分のないgriseorhodin A。 よってGrhO7 と GrhO3はepoxidation形成に一緒に関与する。 この結果から2つのepoxidation機構を提唱。 1)GrhO3とGrhO7は複合体を形成し、olefinic中間体(二重結合あり)を介してdideoxygriseorhodin Cをepo
- actVI-ORF3 (Actino_00050, X62373 4059-4703, +): hypothetical protein. 5.4 hypothetical protein
  PMID 7929165: DNA sequence and functions of the actVI region of the actinorhodin biosynthetic gene cluster of Streptomyces coelicolor A3(2). (J Biol Chem. , 1994) PMID 10805574: Chemical characterisation of disruptants of the Streptomyces coelicolor A3(2) actVI genes involved in actinorhodin biosynthesis. (J Antibiot (Tokyo). , 2000) PMID 12421300: Primary and secondary metabolism, and post-translational protein modifications, as portrayed by proteomic analysis of Streptomyces coelicolor. (Mol Microbiol. , 2002) Curator's comment: X62373の登録があるのは(Q53928)だが、entry Acc_numは新しい全ゲノム解析(2002)のものを採用。 -- [PMID: 7929165](1994) actinorhodin biosynthetic gene clusterのactVI regionに関する報告。 ORF3: Unknown DBに似たものなし。機能不明。 -- [PMID: 10805574](2000) ORF3破壊株でもactinorhodin産生あり。wildの55%。 -- [PMID:12421300](2002) 菌糸体抽出液のプロテオミクス解析。全長ActVI-ORF3は検出されない。 N末31 or 34aaが切断されたformで検出され、SignalP予測もこれに一致する。 whole cell extractよりexternal SDS extractで検出される。 よって、ActVI-ORF3は細胞壁マトリックスに排出されると示唆される。 Conflict Sequence N (71..71) Comment conflict with Q9ADD7 (K)
- actVI-ORF4 (Actino_00060, X62373 4737-5657, +): putative oxidoreductase. 5.1 general function
  PMID 7929165: DNA sequence and functions of the actVI region of the actinorhodin biosynthetic gene cluster of Streptomyces coelicolor A3(2). (J Biol Chem. , 1994) PMID 10805574: Chemical characterisation of disruptants of the Streptomyces coelicolor A3(2) actVI genes involved in actinorhodin biosynthesis. (J Antibiot (Tokyo). , 2000) Curator's comment: cluster論文の登録があるのは(Q53929)だが、entry Acc_numは新しい全ゲノム解析(2002)のものを採用。 --- [PMID: 7929165](1994) actinorhodin biosynthetic gene clusterのactVI regionに関する報告。 ORF4: Alcohol dehydrogenase ORF4の破壊はactinorhodin産生に明らかな変化を引き起こさない。 ORF2とORF4の産物は似ている。 enoyl reductasesに似ていて、高保存cofactor-binding domainもある。 -- [PMID: 10805574](2000) ORF4破壊株でもactinorhodin産生はあるがwildの18%。 actinorhodinに関連した産物の蓄積なし。 ORF2破壊株は、actinorhodin産生なし、中間体(S)-DNPAを蓄積。 (S)-DNPAに含まれる部分構造(C-14, 15の二重結合含む)は、enoyl reductaseの基質motifに似ている。 以上から、actVI-ORF2が必須なC-15での還元を担うreductaseであると提唱している。 この反応はその後に続く異性化とcoupled stepsであるとも言っている。 このようにして15S 立体構造ができると言っているが、異性化を担うORFは不明。 ActVI-ORF4は異性化を補助すると提唱している。 Family/Domain FD IPR013154 Curator's comment: [IPR013154] Alcohol dehydrogenase GroES-like (Domain) function; oxidoreductase activity Conflict Sequence RTASTPP (204..210) Comment conflict with Q8CJS3 (PNGVDAA)
- actVA-ORF1 (Actino_00070, X58833 5689-7290, +): drug resistance transporter. 4.3 transport
  PMID 1766437: Organisation and functions of the actVA region of the actinorhodin biosynthetic gene cluster of Streptomyces coelicolor. (Mol Gen Genet. , 1991) PMID 8636024: Production of actinorhodin-related "blue pigments" by Streptomyces coelicolor A3(2). (J Bacteriol. , 1996) Curator's comment: [PMID: 1766437](1991) actinorhodin biosynthetic gene clusterのactVA領域の配列解析。 actVA-ORF1はactII-ORF2に似ている。 どちらも13TMSsが予測されるが13番目の位置だけ異なる。 これらはactinorhodin排出、自己防衛に関与するかもしれない。 -- [PMID: 8636024](1996) actinorhodinはpH5付近で大量形成され、細胞内にのみ蓄積。pH8以上でのみ青。 gamma-actinorhodin(actinorhodinのlactone型)はpH7付近で大量形成され、細胞内外に蓄積。pH7でも青。 これら青色色素はact mutantsで形成されないので、act生合成経路に由来する。 actinorhodin排出に関連するとされるactII-ORF2, actII-ORF3, or actVA-ORF1に傷害のある各mutantsは、gamma-actinorhodinの産生が損なわれる。よってactinorhodin→gamma-actinorhodinの合成は、細胞からのactinorhodin排出と共役であると示唆される。 actVA-ORF1にmutationがあると青色色素産生は減り、細胞外の量が特に減る。 actVA-ORF1はgamma-actinorhodinの排出に必須であるようだ。 一方、actII-ORF3 mutationによるgamma-actinorhodin欠損mutantsでも青色色素の産生、排出がある。 この青色色素物質は同定できていない。 actVA-ORF1 and actII-ORF2によってコードされるputative membrane proteinsはどちらも単独では青色色素排出できないので、これらは排出複合体の一部を形成するかもしれない。
- actVA-ORF2 (Actino_00080, X58833 7292-7687, +): pyridoxamine 5'-phosphate oxidase-like FMN-binding domain protein. 5.2 function unknown
  PMID 1766437: Organisation and functions of the actVA region of the actinorhodin biosynthetic gene cluster of Streptomyces coelicolor. (Mol Gen Genet. , 1991) Curator's comment: cluster論文の登録があるのは(Q53904)だが、entry Acc_numは新しい全ゲノム解析(2002)のものを採用。 [PMID: 1766437](1991) actinorhodin biosynthetic gene clusterのactVA領域の配列解析。 actVA-ORF2はS.rimosusのoxytetracycline生合成clusterにあるotc-ORFX1に似ている。 ring-hydroxylation反応に関連しそう。 Family/Domain FD IPR011576 Curator's comment: [IPR011576] Pyridoxamine 5'-phosphate oxidase-like, FMN-binding domain (Domain) function; pyridoxamine-phosphate oxidase activity, FMN binding Conflict Sequence HA (97..98) Comment conflict with Q93IZ3 (QP)
- actVA-ORF3 (Actino_00090, X58833 7782-8627, +): hypothetical protein. 5.4 hypothetical protein
  PMID 1766437: Organisation and functions of the actVA region of the actinorhodin biosynthetic gene cluster of Streptomyces coelicolor. (Mol Gen Genet. , 1991) Curator's comment: cluster論文の登録があるのは(Q53905)だが、entry Acc_numは新しい全ゲノム解析(2002)のものを採用。 --- [PMID: 1766437](1991) actinorhodin biosynthetic gene clusterのactVA領域の配列解析。 actVA-ORF3とactVA-ORF5(たぶんactVA-ORF4も)は、act mutantsの相補実験からC-6 hydroxylationに関与するとされている。ただ、ここで使用しているactVA-ORF3のN末は欠損していて、実験的に微妙。 actVA-ORF1-5を含むpIJ2315をmedermycin産生株に導入するとhybrid化合物mederrhodin A(8-hydroxymedermycin)を産生するので、C-8 hydroxylationへの関与についても述べられている。 Related Reference ACC B6SEG3 NITE Alnu_00180 PmId PMID 22474343: Biosynthetic pathway toward carbohydrate-like moieties of alnumycins contains unusual steps for C-C bond formation and cleavage. (Proc Natl Acad Sci U S A. , 2012) Curator's comment: Blast 10th, id37%, 1e-29 Streptomyces sp. CM020_aln6 Aln6 [Alnu_00180]oxidase cluster論文のグループがdioxane部分の形成について調査した続報。 aln6 mutantは、 ・K1115A ・furanose型ribose unitを含むAlnumycin Cs(epimeric pair) ・pyranose型ribose unitを含むAlnumycin D (shunt産物) を蓄積、Alnumycin A非産生。 Alnumycin Cs + Aln6 から Alnumycin Bs が産生された。 この反応でAlnumycin Bs形成に伴い、O2消費、H2O2形成が見られたので、Aln6をoxidaseとして同定。 [5-13C] and [1-13C] D-ribose取り込みによりC1'-C2' cleavage siteを検証。 Alnumycin Bsにおけるpositions 5' and 1' でそれぞれ濃縮が見られた。 以上の結果から提唱されているAlnumycin Cs→Alnumycin Bsへの酸化的再編成過程は非常に複雑で、さらなる詳細な生化学的、構造的特徴づけを必要とするとのこと。 しかし自分たちのデータから、Aln6をalnumycin oxidase/riboisomeraseとして明解に同定できるとも言っている。 Conflict Sequence S (179..179) Comment confl
- actVA-ORF4 (Actino_00100, X58833 8652-9536, +): hypothetical protein. dimerization; 3.4 other modification
  PMID 1766437: Organisation and functions of the actVA region of the actinorhodin biosynthetic gene cluster of Streptomyces coelicolor. (Mol Gen Genet. , 1991) PMID 22765902: Identification of the actinorhodin monomer and its related compound from a deletion mutant of the actVA-ORF4 gene of Streptomyces coelicolor A3(2). (Bioorg Med Chem Lett. , 2012) PMID 25690356: Structure and biosynthetic implication of 5R-(N-acetyl-L-cysteinyl)-14S-hydroxy-dihydrokalafungin from a mutant of the actVA-ORF4 gene for actinorhodin biosynthesis in Streptomyces coelicolor A3(2). (J Antibiot (Tokyo). , 2015) Curator's comment: [PMID: 1766437](1991) actinorhodin biosynthetic gene clusterのactVA領域の配列解析。 actVA-ORF3とactVA-ORF5(たぶんactVA-ORF4も)は、act mutantsの相補実験からC-6 hydroxylationに関与するとされている。 使用されているphage KC591はactVA-ORF5のN末が欠けており、actVA-ORF5も相補ORF候補となるため、たぶん、とされている。 actVA-ORF1-5を含むpIJ2315をmedermycin産生株に導入するとhybrid化合物mederrhodin A(8-hydroxymedermycin)を産生するので、C-8 hydroxylationへの関与についても述べられている。 --- [PMID: 22765902](2012) actinorhodinは8-hydroxy-dihydrokalafungin (DHK)から成る2量体。 actVA-ORF4 deletion mutantで、単量体unitである8-hydroxy-DHKとその還元物質が同定された。 よってActVA-ORF4はactinorhodin生合成において必須であり、C-C結合形成を介した二量体化に特異的である。 --- [PMID: 25690356](2015) actVA-ORF4のdeletion mutant株における新規化合物5(Compound Z = 5R-AcCys-14S-OH-DHK) の分離、同定。ActVA-ORF4の機能解明には直接関係しない。
- actVA-ORF5 (Actino_00110, X58833 9533-10678, +): FMNH2-dependent monooxygenase. two-component system C-6 quinone formation C-8 hydroxylate; 3.3 modification reduction
  PMID 1766437: Organisation and functions of the actVA region of the actinorhodin biosynthetic gene cluster of Streptomyces coelicolor. (Mol Gen Genet. , 1991) PMID 18245777: Mechanism and regulation of the Two-component FMN-dependent monooxygenase ActVA-ActVB from Streptomyces coelicolor. (J Biol Chem. , 2008) PMID 19246012: Biosynthesis of actinorhodin and related antibiotics: discovery of alternative routes for quinone formation encoded in the act gene cluster. (Chem Biol. , 2009) PMID 22086671: Epoxyquinone formation catalyzed by a two-component flavin-dependent monooxygenase involved in biosynthesis of the antibiotic actinorhodin. (Chembiochem. , 2011) PMID 23601640: Biosynthetic conclusions from the functional dissection of oxygenases for biosynthesis of actinorhodin and related streptomyces antibiotics. (Chem Biol. , 2013) Curator's comment: [PMID: 1766437](1991) actinorhodin biosynthetic gene clusterのactVA領域の配列解析。 -- [PMID:18245777](2008) ActVA-ORF5/ActVB systemの論文を複数出しているValton J.らの報告。 ActVA-ORF5はActVBとFMN-dependent two-component monooxygenase systemを構成する。 ActVA-ORF5は還元型flavinを利用するmonooxygenase。 AvtVBはNAD(P)H:flavin oxidoreductaseで、ActVA-ORF5に還元型FMNを供給する。 ActVA-ORF5/ActVB systemはdihydrokalafunginのhydroxylationを触媒。 ActVBが還元型FMNの移動を調節して、monooxygenase活性を調節しうる。 -- [PMID:19246012](2009) actinorhodinで多く論文を出しているIchinose K.らの報告。 deletion mutantでvivo表現型確認。 emodinanthroneを基質としてvitro活性測定。 ActVA-ORF6よりActVA-ORF5/ActVBのほうがKm値が低い=親和性高い。 ActVA-ORF5/ActVB systemはC-8 hydroxylationに関与す
- actVA-ORF6 (Actino_00120, X58833 10671-11012, +): C-6 monooxygenase. alternative quinone formation; 3.3 modification reduction
  PMID 1766437: Organisation and functions of the actVA region of the actinorhodin biosynthetic gene cluster of Streptomyces coelicolor. (Mol Gen Genet. , 1991) PMID 9209048: Identification of a monooxygenase from Streptomyces coelicolor A3(2) involved in biosynthesis of actinorhodin: purification and characterization of the recombinant enzyme. (J Bacteriol. , 1997) PMID 19246012: Biosynthesis of actinorhodin and related antibiotics: discovery of alternative routes for quinone formation encoded in the act gene cluster. (Chem Biol. , 2009) Curator's comment: [PMID: 1766437](1991) actinorhodin biosynthetic gene clusterのactVA領域の配列解析。 --- [PMID:9209048](1997) actVA-ORF6をE.coliで発現、精製、特徴づけ。 ActVA-ORF6はTcmHに似ている。 ActVA-ORF6は、TcmHが担うTcmF1→TcmD3のmonooxygenationを触媒できた。 通常は必要とされる補欠分子族は要らない。酸素分子だけでOK。 His-53を欠いたmutantsは活性がとても減った。 -- [PMID:19246012](2009) deletion mutantでvivo活性検討。 emodinanthroneを基質としてvitro活性測定。 emodinanthroneは化学構造的にTcmF1よりも6-DDHKに類似。 ActVA-ORF6よりActVA-ORF5/ActVBのほうがKm値が低い=親和性高い。 BIQsのquinone形成におけるC-6 oxygenationにおいて、 主要ルートはActVA-ORF5/ActVBによって触媒され、 actVBが削除されたとき(またはActVB発現が低いとき)、 代替ルートとしてActVA-ORF6が触媒すると提唱。
- actII-ORF1 actR (Actino_00130, M64683 12042-11263, -): TetR family transcriptional repressor. 4.1 transcriptional regulator
  note: ORF1
  PMID 1878971: The act cluster contains regulatory and antibiotic export genes, direct targets for translational control by the bldA tRNA gene of Streptomyces. (Cell. , 1991) PMID 17644591: Investigation of transcription repression and small-molecule responsiveness by TetR-like transcription factors using a heterologous Escherichia coli-based assay. (J Bacteriol. , 2007) PMID 17338074: Initiation of actinorhodin export in Streptomyces coelicolor. (Mol Microbiol. , 2007) PMID 18207163: Crystal structures of the Streptomyces coelicolor TetR-like protein ActR alone and in complex with actinorhodin or the actinorhodin biosynthetic precursor (S)-DNPA. (J Mol Biol. , 2008) PMID 18804114: Ligand recognition by ActR, a TetR-like regulator of actinorhodin export. (J Mol Biol. , 2008) PMID 23073761: A two-step mechanism for the activation of actinorhodin export and resistance in Streptomyces coelicolor. (MBio. , 2012) Curator's comment: [PMID: 1878971](1991) actinorhodin biosynthetic gene clusterのactII領域の解析論文。 -- [PMID: 17644591](2007) E.coli-based biosensorsを開発し、DNAと小分子リガンドとの相互作用の調査に使用。 ActRはactII-ORF2(actA)の発現を抑制する。 actII-ORF2(actA)のオペレーター_OactはActRと特異的に結合。 ActRはactinorhodinと関連分子と相互作用する。 -- [PMID: 17338074](2007) ActII-ORF1 and ActII-ORF2は、TetR and TetAに似ているので、これらをActR and ActAと呼ぶ。 tetAを抑制するTetRのように、ActRはactAのrepressorである。 actinorhodin生合成経路の中間体である(S)-DNPAと、中間体dihydrokalafunginに関連した分子kalafunginが、特に強力なActR ligandsであり、ActRによる抑制を軽減する。 -- [PMID: 18207163](2008) ActRの構造解析。 -- [PMID: 1880411